MNXR147245: 2-oxoaldehyde:NAD+ 2-oxidoreductase

Reaction: NADH (MNXM10) + a 2-oxo acid = 2-oxoaldehyde (MNXM2605) + NAD(+) (MNXM8) + H2O (WATER)
Not balanced or not checked.
Compounds:
- NADH (MNXM10; chebi:57945), C21H27N7O14P2, charge -2, SMILES NC(=O)C1=CN([C@@H]2O[C@H](COP(=O)([O-])OP(=O)([O-])OC[C@H]3O[C@@H](N4C=NC5=C4N=CN=C5N)[C@H](O)[C@@H]3O)[C@@H](O)[C@H]2O)C=CC1
- a 2-oxo acid (named as in the source reaction)
- 2-oxoaldehyde (MNXM2605; chebi:27659), C2HO2*, charge 0, SMILES [*]C(=O)C=O
- NAD(+) (MNXM8; chebi:57540), C21H26N7O14P2, charge -1, SMILES NC(=O)C1=CC=C[N+]([C@@H]2O[C@H](COP(=O)([O-])OP(=O)([O-])OC[C@H]3O[C@@H](N4C=NC5=C4N=CN=C5N)[C@H](O)[C@@H]3O)[C@@H](O)[C@H]2O)=C1
- H2O (WATER; mnx:WATER), H2O, charge 0, SMILES [H]O[H]
EC numbers: 1.2.1.23 (2-oxoaldehyde dehydrogenase (NAD(+)))

The same reaction in each source database:
- KEGG R01337 (2-oxoaldehyde:NAD+ 2-oxidoreductase): 2-Oxoaldehyde + NAD+ + H2O <=> 2-Oxo acid + NADH + H+
- MetaCyc 2-OXOALDEHYDE-DEHYDROGENASE-NAD+-RXN: 2-oxoaldehyde + H2O + NAD+ = a 2-oxo carboxylate + NADH + 2 H+
